Pilra (MGI:MGI:2450529)
Organism: Mus musculus
Type: Gene Ontology causal activity model

Annotated activities:
- Pilra has CD8 receptor binding [PMID 35617401]
- Pilra acts causally upstream of or within signal transduction [PMID 10903717]
- Pilra has protein binding; input Cd99 [PMID 18209065]